A KEGG ortholog group

Pathways:
* Two-component system (map02020)
* Quorum sensing (map02024)
* Biofilm formation - Vibrio cholerae (map05111)

Functional classification:
* KEGG Orthology (KO) > Brite Hierarchies > Protein families: signaling and cellular processes > Two-component system
* Two-component system > Lux family > LuxQN/CqsS-LuxU-LuxO (quorum sensing)

The ortholog described above: two-component system, phosphorelay protein LuxU
KEGG ortholog K10911
Symbol: luxU

References:
* Miller MB et al. Parallel quorum sensing systems converge to regulate virulence in Vibrio cholerae. Cell 110:303-14 (2002) doi:10.1016/S0092-8674(02)00829-2
* Milton DL. Quorum sensing in vibrios: complexity for diversification. Int J Med Microbiol 296:61-71 (2006) doi:10.1016/j.ijmm.2006.01.044
* Waters CM and Bassler BL. Quorum sensing: cell-to-cell communication in bacteria. Annu Rev Cell Dev Biol 21:319-46 (2005) PMID:16212498 [V.harveyi]
* Henke JM and Bassler BL. Three parallel quorum-sensing systems regulate gene expression in Vibrio harveyi. J Bacteriol 186:6902-14 (2004) PMID:15466044 [V.harveyi, V. cholerae]
